Digalacturonate (cpd01532) in ModelSEED biochemistry

formula C12H16O13, charge -2, mass 368.0; SMILES O=C([O-])[C@H]1O[C@H](O[C@@H]2[C@H](O)[C@@H](O)C(O)O[C@@H]2C(=O)[O-])[C@H](O)[C@@H](O)[C@H]1O; InChIKey IGSYEZFZPOZFNC-LKIWRGPLSA-L

Synonyms: 4-O-alpha-D-galactopyranuronosyl-D-galactopyranuronate; Digalacturonic acid; alpha-D,alpha-D-digalacturonate; alpha-D,alpha-D-digalacturonic acid; alpha-D-GalA-(1->4)-alpha-D-GalA; alpha-D-galacturonosy-(1->4)-alpha-D-galacturonate; alpha-D-galacturonosyl-(1->4)-D-galacturonate; alpha-D-galacturonosyl-(1->4)-alpha-D-galacturonate

KEGG C02273; MetaCyc CPD-12435; ChEBI 141004

Formed in:
- H2O => Digalacturonate (rxn06156, EC 3.2.1.15, 3.2.1.82)
- H2O + Pectate <=> Digalacturonate + [(1->4)-alpha-D-galacturonosyl](n-2) (rxn54054)
Consumed in:
- H2O + Digalacturonate <=> 2 D-Galacturonate (rxn05122, EC 3.2.1.67)
- H2O + Digalacturonate <=> 2 galacturonate (rxn15677, EC 3.2.1.67)
- Digalacturonate => D-Galacturonate + 5-keto-4-deoxyuronate (rxn21843, EC 4.2.2.-)
- Digalacturonate => D-Galacturonate + 5-Dehydro-4-deoxy-D-glucuronate (rxn46654)